Organism: Methylobacterium sp. (strain 4-46)

Sub-pathway: D-alanine from L-alanine
Step 1 of 1: Alanine racemase, gene alr (M446_2595), UniProt B0UL34, EC 5.1.1.1
  L-alanine = D-alanine [RHEA:20249]
  Cofactors: pyridoxal 5'-phosphate
  Function: Catalyzes the interconversion of L-alanine and D-alanine. May also act on other amino acids.
  Evidence for the pathway: by sequence model

Pathway: D-alanine biosynthesis (amino-acid biosynthesis) in Methylobacterium sp. (strain 4-46).
